González-Domenech2012_MetabolicNetwork_iCG230 (BioModels MODEL1110130001): Cofactor and Prosthetic Group Biosynthesis
Organism: Blattabacterium cuenoti
60 reactions and 43 genes.

- chorismate_C10H8O6 + L-Glutamine_C5H10N2O3 -> 4-amino-4-deoxychorismate + L-Glutamate_C5H8NO4 in the cytosol. _4-amino-4-deoxychorismate synthase (EC 2.6.1.85), encoded by (BPLAN_220) and (BPLAN_219). PMID 19880743.
- 4-amino-4-deoxychorismate <-> 4-Aminobenzoate + H+_H + Pyruvate_C3H3O3 in the cytosol. _4-aminobenzoate synthase (EC 4.1.3.38), encoded by BPLAN_185. PMID 19880743.
- 4-Aminobenzoate + 6-hydroxymethyl-dihydropterin pyrophosphate_C7H8N5O8P2 -> Dihydropteroate_C14H13N6O3 + H+_H + Diphosphate_HO7P2 in the cytosol. dihydropteroate synthase (EC 2.5.1.15), encoded by BPLAN_533. PMID 19880743.
- ATP_C10H12N5O13P3 + Dihydropteroate_C14H13N6O3 + L-Glutamate_C5H8NO4 -> ADP_C10H12N5O10P2 + 7,8-Dihydrofolate + Phosphate_HO4P in the cytosol. dihydrofolate synthase (EC 6.3.2.12), encoded by BPLAN_453. PMID 19880743.
- 7,8-Dihydrofolate + H+_H + Nicotinamide adenine dinucleotide phosphate - reduced_C21H26N7O17P3 <-> Nicotinamide adenine dinucleotide phosphate_C21H25N7O17P3 + 5,6,7,8-Tetrahydrofolate in the cytosol. dihydrofolate reductase (EC 1.5.1.3), encoded by BPLAN_191. PMID 19880743.
- 5-Amino-6-(5'-phosphoribosylamino)uracil + H+_H + Nicotinamide adenine dinucleotide phosphate - reduced_C21H26N7O17P3 -> 5-Amino-6-(5'-phosphoribitylamino)uracil + Nicotinamide adenine dinucleotide phosphate_C21H25N7O17P3 in the cytosol. _5-amino-6-(5-phosphoribosylamino)uracil reductase (EC 1.1.1.193), encoded by BPLAN_491. PMID 19880743.
- 5-Amino-6-(5'-phosphoribitylamino)uracil + H2O_H2O -> 4-(1-D-Ribitylamino)-5-aminouracil + Phosphate_HO4P in the cytosol. pyrimidine phosphatase (EC 3.1.3.-, 3.1.3.104), no gene assigned.
- 4-(1-D-Ribitylamino)-5-aminouracil + 3,4-dihydroxy-2-butanone 4-phosphate_C4H7O6P -> 6,7-Dimethyl-8-(1-D-ribityl)lumazine + 2 H2O_H2O + Phosphate_HO4P in the cytosol. riboflavin synthase (EC 2.5.1.9), encoded by BPLAN_558. PMID 19880743.
- 2 6,7-Dimethyl-8-(1-D-ribityl)lumazine -> 4-(1-D-Ribitylamino)-5-aminouracil + Riboflavin_C17H20N4O6 in the cytosol. riboflavin synthase (EC 2.5.1.9), encoded by BPLAN_094. PMID 19880743.
- ATP_C10H12N5O13P3 + Riboflavin_C17H20N4O6 -> ADP_C10H12N5O10P2 + FMN_C17H19N4O9P + H+_H in the cytosol. riboflavin kinase (EC 2.7.1.26), encoded by BPLAN_562. PMID 19880743.
- ATP_C10H12N5O13P3 + FMN_C17H19N4O9P + H+_H -> Flavin adenine dinucleotide oxidized_C27H31N9O15P2 + Diphosphate_HO7P2 in the cytosol. FMN adenylyltransferase (EC 2.7.7.2), encoded by BPLAN_562. PMID 19880743.
- 2,5-Diamino-6-(ribosylamino)-4-(3H)-pyrimidinone 5'-phosphate_C9H14N5O8P + H+_H + H2O_H2O -> 5-Amino-6-(5'-phosphoribosylamino)uracil + Ammonium_H4N in the cytosol. diaminohydroxyphosphoribosylaminopryrimidine deaminase (25drapp) (EC 3.5.4.26), encoded by BPLAN_491. PMID 19880743.
- ATP_C10H12N5O13P3 + Deamino-NAD+_C21H24N6O15P2 + Ammonium_H4N -> AMP_C10H12N5O7P + H+_H + Nicotinamide adenine dinucleotide_C21H26N7O14P2 + Diphosphate_HO7P2 in the cytosol. NAD synthase (nh3) (EC 6.3.1.5), encoded by BPLAN_069. PMID 19880743.
- Glyceraldehyde 3-phosphate_C3H5O6P + H+_H + Pyruvate_C3H3O3 -> CO2_CO2 + 1-deoxy-D-xylulose 5-phosphate_C5H9O7P in the cytosol. _1-deoxy-D-xylulose 5-phosphate synthase (EC 2.2.1.7), no gene assigned.
- 1-deoxy-D-xylulose 5-phosphate_C5H9O7P + Nicotinamide adenine dinucleotide_C21H26N7O14P2 + O-Phospho-4-hydroxy-L-threonine_C4H8NO7P -> CO2_CO2 + H+_H + 2 H2O_H2O + Nicotinamide adenine dinucleotide - reduced_C21H27N7O14P2 + Pyridoxine 5'-phosphate_C8H10NO6P + Phosphate_HO4P in the cytosol. Pyridoxine 5'-phosphate synthase, encoded by BPLAN_617 and BPLAN_559. PMID 19880743.
- H2O_H2O + O-Phospho-4-hydroxy-L-threonine_C4H8NO7P -> 4-Hydroxy-L-threonine + Phosphate_HO4P in the cytosol. _4-Hydroxy-L-threonine synthase (EC 4.2.3, 4.2.3.1), encoded by BPLAN_140. PMID 19880743.
- Dihydroneopterin monophosphate_C9H12N5O7P + H2O_H2O -> Dihydroneopterin_C9H13N5O4 + Phosphate_HO4P in the cytosol. Dihydroneopterin monophosphate dephosphorylase (EC 3.6.1, 3.6.1.-), no gene assigned.
- Dihydroneopterin_C9H13N5O4 <-> 6-hydroxymethyl dihydropterin_C7H9N5O2 + Glycolaldehyde_C2H4O2 in the cytosol. dihydroneopterin aldolase, encoded by BPLAN_348. PMID 19880743.
- 6-hydroxymethyl dihydropterin_C7H9N5O2 + ATP_C10H12N5O13P3 -> 6-hydroxymethyl-dihydropterin pyrophosphate_C7H8N5O8P2 + AMP_C10H12N5O7P + H+_H in the cytosol. _6-hydroxymethyl-dihydropterin pyrophosphokinase (EC 2.7.6.3), encoded by BPLAN_016. PMID 19880743.
- D-Erythrose 4-phosphate_C4H7O7P + H2O_H2O + Nicotinamide adenine dinucleotide_C21H26N7O14P2 <-> 4-Phospho-D-erythronate + 2 H+_H + Nicotinamide adenine dinucleotide - reduced_C21H27N7O14P2 in the cytosol. Erythrose 4-phosphate dehydrogenase (EC 1.2.1.72), encoded by BPLAN_590. PMID 19880743.
- 4-Phospho-D-erythronate + Nicotinamide adenine dinucleotide_C21H26N7O14P2 <-> H+_H + Nicotinamide adenine dinucleotide - reduced_C21H27N7O14P2 + 2-Oxo-3-hydroxy-4-phosphobutanoate in the cytosol. Erythronate 4-phosphate (4per) dehydrogenase (EC 1.1.1.290), no gene assigned.
- ATP_C10H12N5O13P3 + H+_H + NMN_C11H14N2O8P -> Nicotinamide adenine dinucleotide_C21H26N7O14P2 + Diphosphate_HO7P2 in the cytosol. nicotinamide-nucleotide adenylyltransferase (EC 2.7.7.1), encoded by BPLAN_313. PMID 19880743.
- ATP_C10H12N5O13P3 + H+_H + Nicotinate D-ribonucleotide_C11H12NO9P -> Deamino-NAD+_C21H24N6O15P2 + Diphosphate_HO7P2 in the cytosol. nicotinate-nucleotide adenylyltransferase (EC 2.7.7.18), encoded by BPLAN_313. PMID 19880743.
- 2-Oxoglutarate + H+_H + Thiamine diphosphate_C12H16N4O7P2S -> CO2_CO2 + Succinate semialdehyde-thiamin diphosphate anion_C16H21N4O10P2S in the cytosol. _2-oxoglutarate decarboxylase (EC 4.1.1.71), encoded by BPLAN_577. PMID 19880743.
- Isochorismate_C10H8O6 + Succinate semialdehyde-thiamin diphosphate anion_C16H21N4O10P2S -> 2-Succinyl-6-hydroxy-2,4-cyclohexadiene-1-carboxylate + Pyruvate_C3H3O3 + Thiamine diphosphate_C12H16N4O7P2S in the cytosol. _2-succinyl-6-hydroxy-2,4-cyclohexadiene 1-carboxylate synthase, encoded by BPLAN_577. PMID 19880743.
- 2-Succinyl-6-hydroxy-2,4-cyclohexadiene-1-carboxylate -> H2O_H2O + o-Succinylbenzoate_C11H8O5 in the cytosol. O-succinylbenzoate-CoA synthase (EC 4.2.1.113), encoded by BPLAN_366. PMID 19880743.
- 2-Amino-4-hydroxy-6-(erythro-1,2,3-trihydroxypropyl)dihydropteridine triphosphate_C9H12N5O13P3 + H2O_H2O -> Dihydroneopterin monophosphate_C9H12N5O7P + H+_H + Diphosphate_HO7P2 in the cytosol. Dihydroneopterin triphosphate pyrophosphatase (EC 3.6.1.67), encoded by BPLAN_445. PMID 19880743.
- N-((R)-4-Phosphopantothenoyl)-L-cysteine_C12H20N2O9PS + H+_H -> CO2_CO2 + Pantetheine 4'-phosphate_C11H21N2O7PS in the cytosol. phosphopantothenoylcysteine decarboxylase (EC 4.1.1.36), no gene assigned.
- ATP_C10H12N5O13P3 + H+_H + Pantetheine 4'-phosphate_C11H21N2O7PS -> Dephospho-CoA_C21H33N7O13P2S + Diphosphate_HO7P2 in the cytosol. pantetheine-phosphate adenylyltransferase (EC 2.7.7.3), encoded by BPLAN_354. PMID 19880743.
- ATP_C10H12N5O13P3 + Dephospho-CoA_C21H33N7O13P2S -> ADP_C10H12N5O10P2 + Coenzyme A_C21H32N7O16P3S + H+_H in the cytosol. dephospho-CoA kinase (EC 2.7.1.24), encoded by BPLAN_440. PMID 19880743.
- apoprotein [acyl carrier protein]_RHO + Coenzyme A_C21H32N7O16P3S -> acyl carrier protein_C11H21N2O7PRS + H+_H + Adenosine 3',5'-bisphosphate_C10H11N5O10P2 in the cytosol. acyl-carrier protein synthase (EC 2.7.8.7), encoded by BPLAN_263. PMID 19880743.
- Isochorismate_C10H8O6 + 2-Oxoglutarate + 2 H+_H -> CO2_CO2 + 5-enolpyruvoyl-6-hydroxy-2-succinyl-3-cyclohexene-1-carboxylate in the cytosol. _2-succinyl-5-enolpyruvyl-6-hydroxy-3-cyclohexene-1-carboxylate synthase (EC 4.1.1.71), encoded by BPLAN_577. PMID 19880743.
- 5-enolpyruvoyl-6-hydroxy-2-succinyl-3-cyclohexene-1-carboxylate -> 2-Succinyl-6-hydroxy-2,4-cyclohexadiene-1-carboxylate + Pyruvate_C3H3O3 in the cytosol. _2-succinyl-6-hydroxy-2,4-cyclohexadiene 1-carboxylate synthase, encoded by BPLAN_504. PMID 19880743.
- ATP_C10H12N5O13P3 + Coenzyme A_C21H32N7O16P3S + o-Succinylbenzoate_C11H8O5 -> AMP_C10H12N5O7P + Diphosphate_HO7P2 + O-Succinylbenzoyl-CoA_C32H39N7O20P3S in the cytosol. o-succinylbenzoate-CoA ligase (EC 6.2.1.26), encoded by BPLAN_365. PMID 19880743.
- O-Succinylbenzoyl-CoA_C32H39N7O20P3S -> Coenzyme A_C21H32N7O16P3S + 1,4-Dihydroxy-2-naphthoate in the cytosol. naphthoate synthase (EC 4.1.3.36), encoded by BPLAN_369. PMID 19880743.
- 1,4-Dihydroxy-2-naphthoate + all-trans-Octaprenyl diphosphate_C40H65O7P2 -> 2-Demethylmenaquinone 8_C50H70O2 + CO2_CO2 + H+_H + Diphosphate_HO7P2 in the cytosol. _1,4-dihydroxy-2-naphthoate octaprenyltransferase, encoded by BPLAN_368. PMID 19880743.
- GTP_C10H12N5O14P3 + H2O_H2O -> 2-Amino-4-hydroxy-6-(erythro-1,2,3-trihydroxypropyl)dihydropteridine triphosphate_C9H12N5O13P3 + Formate_CH1O2 in the cytosol. GTP cyclohydrolase I (EC 3.5.4.16), encoded by BPLAN_070. PMID 19880743.
- GTP_C10H12N5O14P3 + 3 H2O_H2O -> 2,5-Diamino-6-(ribosylamino)-4-(3H)-pyrimidinone 5'-phosphate_C9H14N5O8P + Formate_CH1O2 + 2 H+_H + Diphosphate_HO7P2 in the cytosol. GTP cyclohydrolase II (25drapp) (EC 3.5.4.25), encoded by BPLAN_317. PMID 19880743.
- H2O_H2O + 4 Porphobilinogen_C10H13N2O4 -> Hydroxymethylbilane_C40H38N4O17 + 4 Ammonium_H4N in the cytosol. hydroxymethylbilane synthase (EC 4.3.1.8), encoded by BPLAN_067. PMID 19880743.
- Hydroxymethylbilane_C40H38N4O17 -> H2O_H2O + Uroporphyrinogen III_C40H36N4O16 in the cytosol. uroporphyrinogen-III synthase (EC 4.2.1.75), encoded by BPLAN_350. PMID 19880743.
- H2O_H2O + Nicotinamide adenine dinucleotide_C21H26N7O14P2 -> AMP_C10H12N5O7P + 2 H+_H + NMN_C11H14N2O8P in the cytosol. NAD diphosphatase (EC 3.6.1.22), encoded by BPLAN_307. PMID 19880743.
- ATP_C10H12N5O13P3 + H2O_H2O + Nicotinate_C6H4NO2 + 5-Phospho-alpha-D-ribose 1-diphosphate_C5H8O14P3 -> ADP_C10H12N5O10P2 + Nicotinate D-ribonucleotide_C11H12NO9P + Phosphate_HO4P + Diphosphate_HO7P2 in the cytosol. nicotinic acid mononucleotide pyrophosphorylase (EC 2.4.2.11), encoded by BPLAN_428. PMID 19880743.
- H2O_H2O + O2_O2 + Pyridoxamine 5'-phosphate_C8H12N2O5P -> Hydrogen peroxide_H2O2 + Ammonium_H4N + Pyridoxal 5'-phosphate_C8H8NO6P in the cytosol. pyridoxamine 5'-phosphate oxidase (EC 1.4.3.5), encoded by BPLAN_583. PMID 19880743.
- L-Alanine_C3H7NO2 + Pyridoxal 5'-phosphate_C8H8NO6P -> Pyridoxamine 5'-phosphate_C8H12N2O5P + Pyruvate_C3H3O3 in the cytosol. alanine transaminase, no gene assigned.
- H2O_H2O + Pyridoxal 5'-phosphate_C8H8NO6P -> Phosphate_HO4P + Pyridoxal_C8H9NO3 in the cytosol. Pyridoxal 5-phosphate phosphatase (EC 3.1.3.74), no gene assigned.
- ATP_C10H12N5O13P3 + Pyridoxal_C8H9NO3 -> ADP_C10H12N5O10P2 + H+_H + Pyridoxal 5'-phosphate_C8H8NO6P in the cytosol. pyridoxal kinase (EC 2.7.1.35), no gene assigned.
- L-Glutamate_C5H8NO4 + 2-Oxo-3-hydroxy-4-phosphobutanoate <-> 2-Oxoglutarate + O-Phospho-4-hydroxy-L-threonine_C4H8NO7P in the cytosol. O-Phospho-4-hydroxy-L-threonine:2-oxoglutarate aminotransferase (EC 2.6.1.52), encoded by (BPLAN_212) or (BPLAN_490). PMID 19880743.
- O2_O2 + Pyridoxine 5'-phosphate_C8H10NO6P -> Hydrogen peroxide_H2O2 + Pyridoxal 5'-phosphate_C8H8NO6P in the cytosol. pyridoxine 5'-phosphate oxidase (EC 1.4.3.5), encoded by BPLAN_583. PMID 19880743.
- 2-Demethylmenaquinol 8_C50H72O2 + S-Adenosyl-L-methionine_C15H23N6O5S -> S-Adenosyl-L-homocysteine_C14H20N6O5S + H+_H + Menaquinol 8_C51H74O2 in the cytosol. S-adenosylmethione:2-demthylmenaquinole methyltransferase (menaquinone 8) (EC 2.1.1.163), encoded by BPLAN_525. PMID 19880743.
- D-Ribulose 5-phosphate_C5H9O8P -> 3,4-dihydroxy-2-butanone 4-phosphate_C4H7O6P + Formate_CH1O2 + H+_H in the cytosol. _3,4-Dihydroxy-2-butanone-4-phosphate synthase (EC 4.1.99.12), encoded by BPLAN_317. PMID 19880743.
- chorismate_C10H8O6 -> Isochorismate_C10H8O6 in the cytosol. Isochorismate Synthase, encoded by BPLAN_443. PMID 19880743.
- Isopentenyl diphosphate_C5H9O7P2 <-> Dimethylallyl diphosphate_C5H9O7P2 in the cytosol. isopentenyl-diphosphate D-isomerase (EC 5.3.3.2), encoded by BPLAN_445. PMID 19880743.
- Dimethylallyl diphosphate_C5H9O7P2 + Isopentenyl diphosphate_C5H9O7P2 -> Geranyl diphosphate_C10H17O7P2 + Diphosphate_HO7P2 in the cytosol. dimethylallyltranstransferase (EC 2.5.1.1), no gene assigned.
- Geranyl diphosphate_C10H17O7P2 + Isopentenyl diphosphate_C5H9O7P2 -> Farnesyl diphosphate_C15H25O7P2 + Diphosphate_HO7P2 in the cytosol. geranyltranstransferase (EC 2.5.1.10), no gene assigned.
- Farnesyl diphosphate_C15H25O7P2 + 5 Isopentenyl diphosphate_C5H9O7P2 -> all-trans-Octaprenyl diphosphate_C40H65O7P2 + 5 Diphosphate_HO7P2 in the cytosol. Octaprenyl pyrophosphate synthase (EC 2.5.1.90), encoded by BPLAN_338. PMID 19880743.
- Farnesyl diphosphate_C15H25O7P2 + 8 Isopentenyl diphosphate_C5H9O7P2 -> 8 Diphosphate_HO7P2 + Undecaprenyl diphosphate_C55H89O7P2 in the cytosol. Undecaprenyl diphosphate synthase (EC 2.5.1, 2.5.1.31, 2.5.1.), encoded by BPLAN_547. PMID 19880743.
- ATP_C10H12N5O13P3 + Nicotinamide adenine dinucleotide_C21H26N7O14P2 -> ADP_C10H12N5O10P2 + H+_H + Nicotinamide adenine dinucleotide phosphate_C21H25N7O17P3 in the cytosol. NAD kinase (EC 2.7.1.23), encoded by BPLAN_548. PMID 19880743.
- 2-Octaprenyl-6-methoxy-1,4-benzoquinol + S-Adenosyl-L-methionine_C15H23N6O5S -> 2-Octaprenyl-3-methyl-6-methoxy- 1,4-benzoquinol_C48H74O3 + S-Adenosyl-L-homocysteine_C14H20N6O5S + H+_H in the cytosol. _2-Octaprenyl-6-methoxy-benzoquinol methylase (EC 2.1.1.201), encoded by BPLAN_525. PMID 19880743.
- ATP_C10H12N5O13P3 + (R)-Pantothenate_C9H16NO5 -> D-4'-Phosphopantothenate_C9H15NO8P + ADP_C10H12N5O10P2 + H+_H in the cytosol. pantothenate kinase (EC 2.7.1.33), encoded by BPLAN_503. PMID 19880743.
- D-4'-Phosphopantothenate_C9H15NO8P + CTP_C9H12N3O14P3 + L-Cysteine_C3H7NO2S -> N-((R)-4-Phosphopantothenoyl)-L-cysteine_C12H20N2O9PS + CMP_C9H12N3O8P + H+_H + Diphosphate_HO7P2 in the cytosol. phosphopantothenate-cysteine ligase (EC 6.3.2.5), no gene assigned.

Genes: BPLAN_140, BPLAN_263, BPLAN_185, BPLAN_220, BPLAN_219, BPLAN_525, BPLAN_491, BPLAN_317, BPLAN_191, BPLAN_453, BPLAN_368, BPLAN_348, BPLAN_533, BPLAN_445, BPLAN_440, BPLAN_590, BPLAN_562, BPLAN_070, BPLAN_067, BPLAN_016, BPLAN_443, BPLAN_307, BPLAN_548, BPLAN_069, BPLAN_428, BPLAN_313, BPLAN_369, BPLAN_338, BPLAN_212, BPLAN_490, BPLAN_577, BPLAN_583, BPLAN_617, BPLAN_559, BPLAN_503, BPLAN_354, BPLAN_558, BPLAN_094, BPLAN_504, BPLAN_365, BPLAN_366, BPLAN_547, BPLAN_350